Ortholog: 2-dehydro-3-deoxy-D-gluconate 5-dehydrogenase
KEGG ortholog K00065
Symbol: kduD
EC: 1.1.1.127

Reactions catalysed
  2-Dehydro-3-deoxy-D-gluconate + NAD+ <=> (4S)-4,6-Dihydroxy-2,5-dioxohexanoate + NADH + H+ (R01542)

Pathways
  Pentose and glucuronate interconversions (map00040)
  Metabolic pathways (map01100)
  Microbial metabolism in diverse environments (map01120)

Functional classification
  Enzymes > 1. Oxidoreductases > 1.1  Acting on the CH-OH group of donors > 1.1.1  With NAD+ or NADP+ as acceptor > 1.1.1.127  2-dehydro-3-deoxy-D-gluconate 5-dehydrogenase

Genes in model organisms
  Escherichia coli K-12 MG1655: kduD
  Bacillus subtilis subsp. subtilis 168: kduD

Cross-references
  COG: COG1028
  GO: 0047001

References
  Condemine G and Robert-Baudouy J. Analysis of an Erwinia chrysanthemi gene cluster involved in pectin degradation. Mol Microbiol 5:2191-202 (1991) PMID:1766386
